Fibrous sheath CABYR-binding protein (gene FSCB, UniProt Q5H9T9, HMDBP07694, locus 14q21.2)

Organism: Homo sapiens
Location: Cell projection; cilium; flagellum
General function: Cell motility
Specific function: May be involved in the later stages of fibrous sheath biogenesis. Binds calcium

Associated metabolites
Calcium

References
PMID 15489334, PMID 11230166, PMID 16959974, PMID 12508121